Synthesis of EPO(79–166)
The Winding Pathway to Erythropoietin Along the Chemistry–Biology Frontier: A Success At Last. Rebecca M. Wilson, et al. Angew Chem Int Ed Engl. ;52(30):7646-7665. PMC4729195, SF20
